waslb (ZFIN:ZDB-GENE-040426-718)
GO-CAM causal activity model. Organism: Danio rerio.

Annotated activities:
- waslb acts causally upstream of or within myeloid cell differentiation [mutant phenotype: PMID 25010335]
- waslb acts causally upstream of or within hemopoiesis [mutant phenotype: PMID 25010335]